Organism: Pediococcus pentosaceus ATCC 25745
Source: RegPrecise 3
Regulator type: RNA regulatory element
Size: 2 genes in 2 operons
Method: comparative genomics reconstruction; positions are relative to the first gene's start codon

Regulated operons:
- tyrS. Element: ACGAAGCTTTGAAGT... at -263 (score 100.8). Genes: tyrS (PEPE_0235): Tyrosyl-tRNA synthetase (EC 6.1.1.1) ## cluster 1.
- tyrT. Element: CATTTTAACTTTCAC... at -262 (score 64.2). Genes: tyrT (PEPE_1838): Predicted tyrosine transporter, NhaC family.

Regulon: T-box(Tyr) regulon
Biological process: Amino acid metabolism
Effector: Tyr-tRNA
Regulator family: RF00230
Regulog: T-box(Tyr) - Lactobacillaceae
